BUD4 (SGD:S000003852)
GO-CAM causal activity model. Organism: Saccharomyces cerevisiae S288C.

Annotated activities:
- BUD4 has GTP binding [direct assay, mutant phenotype: PMID 22553209]
- BUD4 acts in protein localization to bud neck (input AXL1) [mutant phenotype: PMID 22553209]
- BUD4 acts in protein localization to bud neck (input AXL2) [mutant phenotype: PMID 22553209]
- BUD4 acts occurs in cellular bud neck split septin rings; part of cellular bud neck septin ring organization [direct assay, mutant phenotype, no data found: GO_REF:0000015, PMID 42664051]
- BUD4 acts in cellular bud neck septin ring organization [mutant phenotype: PMID 28516085]
- BUD4 acts in axial cellular bud site selection [mutant phenotype: PMID 22553209]
- BUD4 acts in protein localization to bud neck (input BUD3) [mutant phenotype: PMID 22553209]
- BUD4 acts in septin ring organization [mutant phenotype: PMID 23345395]
Other statements:
- BUD4 (located in cellular bud neck contractile ring) [direct assay: PMID 22553209]
- BUD4 (located in cellular bud neck) [direct assay: PMID 27385335]
- BUD4 (located in cellular bud neck) [high throughput direct assay: PMID 22842922]
- BUD4 (located in cellular bud scar) [direct assay: PMID 23345395]